Caption: PO: proline oxidase; P5CR: pyrroline-5-carboxylate reductase 1; P5CDH: Δ1-pyrroline-5-carboxylate dehydrogenase; P5CS: pyrroline-5-carboxylate synthase; GS: glutamine synthase; GLS: glutaminase; OAT: ornithine aminotransferase. The subfix m indicates mitochondrial localization; the subfix c indicates cytosolic localization. The step catalyzed by PO is highlighted by a grey box.
Paper: Proline oxidase controls proline, glutamate, and glutamine cellular concentrations in a U87 glioblastoma cell line. Pamela Cappelletti, et al. PLoS One. 2018;13(4):e0196283. PMC5918996, F1
Pathway figure: Proline oxidase controls proline, glutamate, and glutamine cellular concentrations in a U87 glioblastoma cell line
